MNXR171414: N(alpha)-acyl-L-glutamine aminoacylase

Reaction: L-glutamine + a carboxylate = an N(2)-acyl-L-glutamine + H2O
Not balanced or not checked.
Compounds:
- L-glutamine (MNXM37; chebi:58359), C5H10N2O3, charge 0, SMILES NC(=O)CC[C@H]([NH3+])C(=O)[O-]
- a carboxylate (MNXM739611; chebi:29067), CO2*, charge -1, SMILES [*]C(=O)[O-]
- an N(2)-acyl-L-glutamine (MNXM8913; chebi:87584), C6H8N2O4*, charge -1, SMILES [*]C(=O)N[C@@H](CCC(N)=O)C(=O)[O-]
- H2O (WATER; mnx:WATER), H2O, charge 0, SMILES [H]O[H]
EC numbers: 3.5.1.133 (N(alpha)-acyl-L-glutamine aminoacylase)

The same reaction in each source database:
- Rhea 59984: an N(2)-acyl-L-glutamine + H2O = a carboxylate + L-glutamine
